Tetrahydrobiopterin (cpd00233) in ModelSEED biochemistry

formula C9H15N5O3, charge 0, mass 241.0; SMILES C[C@H](O)[C@H](O)[C@H]1CNc2nc(N)[nH]c(=O)c2N1; InChIKey FNKQXYHWGSIFBK-RPDRRWSUSA-N

Synonyms: (-)-(6R)-2-amino-6-((1R,2S)-1,2-dihydroxypropyl)-5,6,7,8-tetrahydro-4(3H)-pteridinone; (6R)-L-erythro-5,6,7,8-tetrahydrobiopterin; (6R)-2-amino-6-[(1R,2S)-1,2-dihydroxypropyl]-5,6,7,8-tetrahydropteridin-4(3H)-one; (6R)-5,6,7,8-tetrahydrobiopterin; (6R)-L-erythro-tetrahydrobiopterin; 2-Amino-6-(1,2-dihydroxypropyl)-5,6,7,8-tetrahydoro-4(1H)- pteridinone; 2-Amino-6-(1,2-dihydroxypropyl)-5,6,7,8-tetrahydoro-4(1H)-pteridinone; 5,6,7,8-Tetrahydrobiopterin

KEGG C00272; MetaCyc CPD-14053; ChEBI 59560; BiGG thbpt

Consumed in:
- NAD + Tetrahydrobiopterin => NADH + H+ + Dihydrobiopterin (rxn01313, EC 1.5.1.34, 1.6.99.7)
- NADP + Tetrahydrobiopterin => NADPH + H+ + Dihydrobiopterin (rxn01314, EC 1.5.1.34)
- O2 + L-Phenylalanine + Tetrahydrobiopterin => H2O + L-Tyrosine + Dihydrobiopterin (rxn01315, EC 1.14.16.1)
- 2 NADP + Tetrahydrobiopterin <=> 2 NADPH + 2 H+ + Biopterin (rxn01323, EC 1.5.1.33)
- NADP + Tetrahydrobiopterin <=> NADPH + H+ + 6-Lactoyl-5,6,7,8-tetrahydropterin (rxn01324, EC 1.1.1.153)
- O2 + L-Tryptophan + Tetrahydrobiopterin => H2O + Dihydrobiopterin + 5-Hydroxy-L-tryptophan (rxn01325, EC 1.14.16.4)
- O2 + L-Tyrosine + Tetrahydrobiopterin => H2O + Dihydrobiopterin + L-Dopa (rxn01326, EC 1.14.16.2)
- O2 + Anthranilate + Tetrahydrobiopterin => H2O + Dihydrobiopterin + 3-Hydroxyanthranilate (rxn01327, EC 1.14.16.3)
- O2 + Tetrahydrobiopterin + (S)-Mandelate => H2O + Dihydrobiopterin + (S)-4-Hydroxymandelate (rxn02690, EC 1.14.16.6)
- O2 + L-Phenylalanine + Tetrahydrobiopterin => L-Tyrosine + 4a-Hydroxytetrahydrobiopterin (rxn04989, EC 1.14.16.1)
- O2 + L-Tyrosine + Tetrahydrobiopterin => L-Dopa + 4a-Hydroxytetrahydrobiopterin (rxn04990, EC 1.14.16.2)
- O2 + L-Tryptophan + Tetrahydrobiopterin => 5-Hydroxy-L-tryptophan + 4a-Hydroxytetrahydrobiopterin (rxn04991, EC 1.14.16.4)
- O2 + Tetrahydrobiopterin + 1-Alkyl-sn-glycerol <=> H2O + Dihydrobiopterin + 1-Hydroxyalkyl-sn-glycerol (rxn06568, EC 1.14.16.5)
- 2 NADP + Tetrahydrobiopterin <=> 2 NADPH + 2 H+ + 6-Pyruvoyltetrahydropterin (rxn11742, EC 1.1.1.153)
- O2 + L-Phenylalanine + Tetrahydrobiopterin => 4a-Hydroxytetrahydrobiopterin + 3-Hydroxy-L-phenylalanine (rxn40463, EC 1.14.16.7)
- O2 + L-Phenylalanine + Tetrahydrobiopterin => L-Tyrosine + 4alpha-hydroxy-5,6,7,8-tetrahydrobiopterin (rxn42194)
- O2 + Tetrahydrobiopterin + 1-Alkyl-sn-glycerol <=> H2O + 7,8-Dihydrobiopterin + 1-Hydroxyalkyl-sn-glycerol (rxn42339, EC 1.14.16.5)
- O2 + L-Phenylalanine + Tetrahydrobiopterin => 4alpha-hydroxy-5,6,7,8-tetrahydrobiopterin + 3-Hydroxy-L-phenylalanine (rxn43390, EC 1.14.16.7)
- O2 + Anthranilate + Tetrahydrobiopterin <=> H2O + 7,8-Dihydrobiopterin (rxn44747, EC 1.14.16.3)
- Tetrahydrobiopterin + NAD-P-OR-NOP <=> H+ + Dihydrobiopterin + NADH-P-OR-NOP (rxn44951)
- O2 + L-Tryptophan + Tetrahydrobiopterin => 5-HTP + 4alpha-hydroxy-5,6,7,8-tetrahydrobiopterin (rxn45418, EC 1.14.16.4)
- O2 + L-Tyrosine + Tetrahydrobiopterin => L-Dopa + 4alpha-hydroxy-5,6,7,8-tetrahydrobiopterin (rxn47244, EC 1.14.16.2)
- NAD + Tetrahydrobiopterin <=> NADH + H+ + 7,8-Dihydrobiopterin (rxn47488)
- NADP + Tetrahydrobiopterin <=> NADPH + H+ + 6-lactoyl-5,6,7,8-tetrahydropterin (rxn51549)
- O2 + Tetrahydrobiopterin + Tyramine => Dopamine + 4alpha-hydroxy-5,6,7,8-tetrahydrobiopterin (rxn59483)